L-phenylalanine degradation in Legionella pneumophila subsp. pneumophila (strain Philadelphia 1 / ATCC 33152 / DSM 7513)

Class: Amino-acid degradation

Sub-pathway: acetoacetate and fumarate from L-phenylalanine
Step 4 of 6: Homogentisate 1,2-dioxygenase, gene hmgA (lpg1285), UniProt Q9S4T0, EC 1.13.11.5
  homogentisate + O2 = 4-maleylacetoacetate + H(+) [RHEA:15449]
  Cofactors: Fe cation
  Function: Involved in the catabolism of homogentisate (2,5-dihydroxyphenylacetate or 2,5-OH-PhAc), a central intermediate in the degradation of phenylalanine and tyrosine. Catalyzes the oxidative ring cleavage of the aromatic ring of homogentisate to yield maleylacetoacetate.
  Evidence for the pathway: by sequence model
